Organism: Drosophila melanogaster

Receptors in cell-cell communication lists:
babo (Receptor protein serine/threonine kinase babo): listed by FlyPhoneDB, FlyPhoneDB2; TGF beta signaling pathway; high rank; annotation
put (Receptor protein serine/threonine kinase put): listed by FlyPhoneDB, FlyPhoneDB2; TGF beta signaling pathway; high rank; annotation
sax: listed by FlyPhoneDB, FlyPhoneDB2; TGF beta signaling pathway; high rank; annotation
tkv: listed by FlyPhoneDB, FlyPhoneDB2; TGF beta signaling pathway; high rank; annotation
wit: listed by FlyPhoneDB, FlyPhoneDB2; TGF beta signaling pathway; high rank; annotation

Ligand: gbb
Protein name: Protein 60A